Automatic matches of the figure's words to Homo sapiens gene names (unchecked): MAML2, CREBBP, MAML1, EP300, UBC, KAT2B, NOTCH1, DTX1, UBB, JAG2, RBPJ, ITCH, SNW1
Automatic matches of the figure's words to Mus musculus gene names (unchecked): Maml2, Crebbp, Maml1, Ep300, Ubc, Kat2b, Notch1, Dtx1, Jag2, Rbpj, Itch, Snw1

Caption: The differential network for the pathway “Signaling by NOTCH1” in the lateral compartment. Tan edges are associations that are stronger in the anterior domain, and red edges are stronger in the posterior domain. Edges are scaled proportional to the DC score, and nodes are scaled proportional to the fold change in expression between the two domains. Here, Jag2 is the only gene that is significantly DE. If the monotonized p-values for edges are preferred, then two edges remain significant: Maml2-Maml3 and Notch1-Maml1.
Paper: Integrating gene regulatory pathways into differential network analysis of gene expression data. Tyler Grimes, et al. Sci Rep. 2019;9:5479. PMC6445151, F3
Pathway figure: Differential network for the pathway “Signaling by NOTCH1” in the lateral compartment
